Organism: Homo sapiens
Source: PhosphoSitePlus regulatory sites

Modified sites with a known effect (5):
- T144 phosphorylation: KKEEITGtLRKDKTL | process: cell motility, altered; cell adhesion, induced | PMID 27698901
- T150 phosphorylation: GTLRKDKtLLRDEKK | process: cell motility, altered; cell adhesion, induced | PMID 27698901
- S425 phosphorylation: TMLEDSVsPKKSTVL | function: protein stabilization; molecular association, regulation; ubiquitination | process: cell motility, induced; cell adhesion, induced; cell motility, altered; cell adhesion, altered | protein binding: SMURF1 (disrupted) | note: ?1 integrin activation in metastatic PCa cells | PMID 19363486; 24793790
- S446 phosphorylation: VGKVEHGsVALPAIM | process: cell motility, altered; cell adhesion, inhibited | PMID 27698901
- K2454 methylation: DQDSEAMkRLQAAGN | domain I_LWEQ | process: carcinogenesis, induced; cell growth, induced; cytoskeletal reorganization; cell adhesion, altered | protein binding: VAV1 (induced) | note: induces STAT3 activation and phosphorylation | PMID 28967906

Protein: TLN1 (talin 1)
Protein type: Cytoskeletal; Motility/polarity/chemotaxis
UniProt: Q9Y490
